Reaction: NADH (MNXM10) + trichloroethene (MNXM1198) + H(+) (MNXM1) + O2 (MNXM735438) = trichloroepoxyethane (MNXM3722) + NAD(+) (MNXM8) + H2O (WATER)
Mass and charge balanced.
Compounds:
- NADH (MNXM10; chebi:57945), C21H27N7O14P2, charge -2, SMILES NC(=O)C1=CN([C@@H]2O[C@H](COP(=O)([O-])OP(=O)([O-])OC[C@H]3O[C@@H](N4C=NC5=C4N=CN=C5N)[C@H](O)[C@@H]3O)[C@@H](O)[C@H]2O)C=CC1
- trichloroethene (MNXM1198; chebi:16602), C2HCl3, charge 0, SMILES ClC=C(Cl)Cl
- H(+) (MNXM1; mnx:PROTON), H, charge 1, SMILES [H+]
- O2 (MNXM735438; chebi:15379), O2, charge 0, SMILES O=O
- trichloroepoxyethane (MNXM3722; chebi:28888), C2HCl3O, charge 0, SMILES ClC1OC1(Cl)Cl
- NAD(+) (MNXM8; chebi:57540), C21H26N7O14P2, charge -1, SMILES NC(=O)C1=CC=C[N+]([C@@H]2O[C@H](COP(=O)([O-])OP(=O)([O-])OC[C@H]3O[C@@H](N4C=NC5=C4N=CN=C5N)[C@H](O)[C@@H]3O)[C@@H](O)[C@H]2O)=C1
- H2O (WATER; mnx:WATER), H2O, charge 0, SMILES [H]O[H]

The same reaction in each source database:
- KEGG: Trichloroethene + NADH + H+ + Oxygen <=> TCE epoxide + NAD+ + H2O
- ModelSEED: NADH + O2 + H+ + TCE = H2O + NAD + TCE epoxide

Names: R09141; methane monooxygenase (soluble)
EC numbers: 1.14.13.-; 1.14.13.25 (methane monooxygenase (soluble))
Source identifiers: KEGG R09141, ModelSEED rxn16003
MetaNetX MNXR112578
